Relations of Homo sapiens HOXB-AS3 in Comparative Toxicogenomics Database, through Pathway Commons

HOXB-AS3 is affected by aflatoxin B1 [PMID 27153756]; all-trans-retinoic acid [PMID 33167477]; aristolochic acid A [PMID 33212167]; benzo[a]pyrene [PMID 27901495]; cytarabine [PMID 21198554]; entinostat [PMID 27188386]; indometacin [PMID 24737281]; malathion [PMID 37047231]; methylmercury chloride [PMID 23179753]; thapsigargin [PMID 29453283]; trichostatin A [PMID 27188386]; triclosan [PMID 30510588]; tunicamycin [PMID 29453283]; zoledronic acid [PMID 24714768].